Organism: Homo sapiens

Receptors in cell-cell communication lists:
1. TGFBR1 (TGF-beta receptor type-1): listed by Baccin 2019 (via LIANA), CellTalkDB, Cellinker (via LIANA), EMBRACE (via LIANA), LIANA consensus, LRdb, OmniPath ligrecextra, Ramilowski 2015, iTALK; literature supported; PMID 15761153
2. GABBR2 (Gamma-aminobutyric acid type B receptor subunit 2): listed by CellTalkDB, EMBRACE (via LIANA), LIANA consensus, LRdb, OmniPath ligrecextra, Ramilowski 2015, iTALK; putative; PMID 32196115

Ligand: GNB3
Protein name: Guanine nucleotide-binding protein G(I)/G(S)/G(T) subunit beta-3